The Plantaricin JK (Plantaricin JK) Family (TC 1.C.30)

Transporter Classification Database family. Class 1: Channels/Pores; subclass 1.C: Pore-Forming Toxins (Proteins and Peptides). Superfamily: JK Bacterial Bacteriocin (BB) Superfamily. 7 transport systems.

1.C.30.1.1  Anion-selective class IIb two peptide bacteriocin, plantaricin J, K (Oppegard et al., 2007). Causes loss of the pmf, K+ loss and initiation of apoptosis in Candida (Sharma and Srivastava 2014).
Example: PlnJ, K of Lactobacillus plantarum [Gram-positive bacteria]
Substrates: potassium(1+), hydron, anion
Proteins: plnK (P71460) - PlnK - Lactobacillus plantarum - 1 TMS - Mitochondrion outer membrane / Single-pass membrane protein; P71461 - PlnJ aka LP_0406 - Lactobacillus plantarum
Structures: 2KEG, 2KEH, 2KHF, 2KHG
PMIDs: 8117074, 8817486, 8755874, 14973042, 12566566

1.C.30.1.2  Plantaricins Sb, Sa precursors
Example: Plantaricin Sb, Sa of Lactobacillus plantarum [Gram-positive bacteria]
Substrates: water, molecule, polyelectrolyte macromolecule
Proteins: O32830 - PLSB - Lactobacillus plantarum - Cell inner membrane / Multi-pass membrane protein; O32831 - PLSA - Lactobacillus plantarum
Structures: 6GO0, 6GNZ
PMIDs: 9572965

1.C.30.1.3  Thermophilin 1, 2, precursors ThmA, B (may participate in autolysin maturation and cell surface biogenesis (Ahn and Burne, 2006)).Gram-positive bacteria ThmA, B of Streptococcus thermophilus
Substrates: water, molecule, polyelectrolyte macromolecule
Proteins: O54454 - ThmA - Streptococcus thermophilus - 1 TMS; O54455 - ThmB - Streptococcus thermophilus - 1 TMS
PMIDs: 9162062
Pfam: PF10439

1.C.30.1.4  Uncharacterized plantaricin of 60 aas and 1 TMS near the C-terminus.
Example: UP of Leuconostoc citreum
Substrates: water, molecule, polyelectrolyte macromolecule
Protein: H1WT91 - Putative uncharacterized protein - Leuconostoc citreum LBAE C10 - 1 TMS

1.C.30.1.5  Uncharacterized bacteriocin of 53 aas and possibly 1 C-terminal TMS.
Example: Bacteriocin of Streptococcus suis R61
Substrates: water, molecule, polyelectrolyte macromolecule
Protein: G5L3C3 - Uncharacterized protein - Streptococcus suis R61

1.C.30.1.6  Two component bacteriocin, plantaricin NC8, PLNC8 αβ. The precursor of alpha is 47 aas and the last 29 aas comprise the active pore-forming bacteriocin subunit (0 TMSs); the precursor of beta is 55 aas and the last 34 aas comprise the active pore-forming bacteriocin subunit (1 TMS). It exerts dual action through inhibition of Porphyromonas gingivalis infection and promotion of cell proliferation (Bengtsson et al. 2017).
Example: PLNC8 of Lactobacillus plantarum
Proteins: WP_003643800 - WP_003643800.1 hypothetical protein - Lactobacillus plantarum; AAO18426 - AAO18426.1 plantaricin NC8 beta peptide precursor - Lactobacillus plantarum subsp. plantarum NC8 - 1 TMS

1.C.30.1.7  Lactococin Lac705α of 54 aas.
Example: Lac705α of Latilactobacillus curvatus (Lactobacillus curvatus)
Protein: Q9RMH7 - Lac705alpha - Latilactobacillus curvatus (Lactobacillus curvatus)